MTPN (Homo sapiens): relations recorded in Comparative Toxicogenomics Database
Pathway Commons computed the links between genes from records about chemicals. Many just mean that two genes share a chemical or a treatment in the cited papers.

MTPN has its expression controlled by FGF2 [PMID 37664457].
MTPN has its state changed by OGA.
MTPN is affected by FR900359 [PMID 37730182]; Resveratrol [PMID 18089832]; all-trans-retinoic acid [PMID 17218384]; bisphenol A [PMID 37567409]; chloropicrin [PMID 26352163]; copper(II) sulfate [PMID 19549813]; decabromodiphenyl ether [PMID 31326446]; doxorubicin [PMID 29803840]; enzyme inhibitor [PMID 23301498]; temozolomide [PMID 31758290]; valproic acid [PMID 29154799].